LYRM4: innate immunity interactions
Curated in InnateDB. Organism: Homo sapiens.

- ZWINT interacts with LYRM4 (physical association). anti tag coimmunoprecipitation, epithelial cell, embryonic kidney cell line, PMID 26186194